MNXR195987: reaction in the MetaNetX namespace

Reaction: 2-hydroxy-1,4-benzoquinone (MNXM1364738) = benzene-1,2,4-triol (MNXM722)
Not balanced or not checked.
Compounds:
- 2-hydroxy-1,4-benzoquinone (MNXM1364738; chebi:58474), C6H3O3, charge -1, SMILES O=C1C=CC(=O)C([O-])=C1
- benzene-1,2,4-triol (MNXM722; chebi:16971), C6H6O3, charge 0, SMILES OC1=CC=C(O)C(O)=C1
EC numbers: 1.1.-.-

The same reaction in each source database:
- KEGG R06853: Benzene-1,2,4-triol <=> 2-Hydroxy-1,4-benzoquinone
